GSK1210151A
Mus musculus, Comparative Toxicogenomics Database, MeSH C568713

Interactions in context:
- GSK1210151A inhibits the reaction [[Lipopolysaccharides results in increased acetylation of RELA protein] which binds to BRD4 protein] (PMID 25778533)
- GSK1210151A inhibits the reaction [Lipopolysaccharides results in increased expression of IL6 mRNA] (PMID 25778533)
- GSK1210151A inhibits the reaction [Lipopolysaccharides results in increased secretion of IL6 protein] (PMID 25778533)
- GSK1210151A inhibits the reaction [Lipopolysaccharides results in increased expression of TNF mRNA] (PMID 25778533)
- GSK1210151A inhibits the reaction [Lipopolysaccharides results in increased secretion of TNF protein] (PMID 25778533)

Effects on cell and tissue processes:
- GSK1210151A results in decreased cell population proliferation, in Bone and Bones, Tumor Cells, Cultured (PMID 25944566)
- GSK1210151A inhibits the reaction [Ozone results in increased immunoglobulin production], in Lung (PMID 28322577)
